Reaction: L-glutamate gamma-semialdehyde:NAD+ oxidoreductase
KEGG reaction R00245

Equation:
L-Glutamate 5-semialdehyde + NAD+ + H2O <=> L-Glutamate + NADH + H+

Compounds:
  H2O (C00001, H2O)
  NAD+ (C00003, C21H28N7O14P2)
  NADH (C00004, C21H29N7O14P2)
  L-Glutamate (C00025, C5H9NO4)
  H+ (C00080, H)
  L-Glutamate 5-semialdehyde (C01165, C5H9NO3)

Substrate-product pairs:
  NAD+ / NADH (RC00001)
  L-Glutamate / L-Glutamate 5-semialdehyde (RC00080)

Pathways:
  Arginine and proline metabolism (map00330)
  Metabolic pathways (map01100)

Enzymes:
  1.5.1.13 Transferred to (EC 1.2.1.88)

Orthologs:
  1-pyrroline-5-carboxylate dehydrogenase (K00294): human ALDH4A1; budding yeast PUT2; Arabidopsis ALDH12A1
  RHH-type transcriptional regulator, proline utilization regulon repressor / proline dehydrogenase / delta 1-pyrroline-5-carboxylate dehydrogenase (putA, K13821): E. coli putA

Comment:
  the second step of two-step reaction (see R00707, R03314+R00245)
  following after R03314

Cross-references:
  RHEA: 30238
